MNXR181039: alcohol dehydrogenase [NAD(P)+]

Reaction: (-)-menthol + NADP(+) = H(+) + (R)-(+)-citronellal + NADPH
Mass and charge balanced.
Compounds:
- (-)-menthol (MNXM1346; chebi:15409), C10H20O, charge 0, SMILES CC(C)[C@@H]1CC[C@@H](C)C[C@H]1O
- NADP(+) (MNXM5; chebi:58349), C21H25N7O17P3, charge -3, SMILES NC(=O)C1=CC=C[N+]([C@@H]2O[C@H](COP(=O)([O-])OP(=O)([O-])OC[C@H]3O[C@@H](N4C=NC5=C4N=CN=C5N)[C@H](OP(=O)([O-])[O-])[C@@H]3O)[C@@H](O)[C@H]2O)=C1
- H(+) (MNXM1; mnx:PROTON), H, charge 1, SMILES [H+]
- (R)-(+)-citronellal (MNXM5387; chebi:299), C10H18O, charge 0, SMILES CC(C)=CCC[C@@H](C)CC=O
- NADPH (MNXM738702; chebi:57783), C21H26N7O17P3, charge -4, SMILES NC(=O)C1=CN([C@@H]2O[C@H](COP(=O)([O-])OP(=O)([O-])OC[C@H]3O[C@@H](N4C=NC5=C4N=CN=C5N)[C@H](OP(=O)([O-])[O-])[C@@H]3O)[C@@H](O)[C@H]2O)C=CC1
EC numbers: 1.1.1.71 (alcohol dehydrogenase [NAD(P)(+)])

The same reaction in each source database:
- ModelSEED rxn35701 (alcohol dehydrogenase [NAD(P)+]; ALCOHOL-DEHYDROGENASE-NADP+-RXN.c.metaexp.--MENTHOL_CPD-12885_NADP_NADPH; alcohol dehydrogenase [NAD(P)]; alcohol:NAD(P)+ oxidoreductase; aldehyde reductase (NADPH/NADH); retinal reductase): NADP + L-Menthol = NADPH + H+ + (R)-(+)-Citronellal
